Casini2022 - Methanothermobacter marburgensis Marburg (BioModels MODEL2211290003): Methanogenesis: Methanopterin (precursor)
Organism: Methanothermobacter marburgensis str. Marburg
1 reaction and 1 gene.

reaction | equation | compartment | EC | gene rule | PMID
UbiC: Chorismate pyruvate lyase | Chorismate => Pyruvate + 4-Hydroxybenzoate, HB, 4-hydroxybenzoic acid, pABA | cytosol | 4.1.3.40 | ISG34_01080 | -